homospermidine biosynthesis I

Organisms with evidence: Nicotiana tabacum, Senecio vulgaris, Senecio vernalis
Source: PlantCyc 17.0

Identifier: PWY-5907
Pathway class: homospermidine biosynthesis
Expected taxonomic range: cellular organisms
References: PMID 10611289, 10476066, 17320124, 10542236

Summary:
sym-homospermidine is an uncommon triaminic polyamine found in bacteria, fungi, higher plants as well as amphibians, arthropods and mammalian tissues. The biosynthetic pathway has recently been worked out in higher plants with the isolation of the enzyme homospermidine synthase [PMID 10476066]. The homospermidine synthase enzyme catalyzes the first biosynthetic step in pyrrolizidine alkaloids (PA) found in certain angiosperm families. homospermidine synthase detected in PA producing plants catalyzes the formation of the polyamine sym-homospermidine, the unique precursor of necine base moiety of all PA's representing 1-hydroxmethylpyrrolizidine derivatives [PMID 17320124]. In Nicotiana tabacum and Senecio, it has been demonstrated that the HSS enzyme evolved from deoxyhypusine synthase and possessed all the enzyme characteristics except it had lost the ability to bind elF5A [PMID 10542236]. The deoxyhypusine synthase enzyme however was able to carry out both sym-homospermidine as well as hypusine biosynthesis.

Reaction steps:
1. spermidine + putrescine => sym-homospermidine + propane-1,3-diamine (EC 2.5.1.44, 2.5.1.45; 2.5.1.45-RXN)
   enzyme: homospermidine synthase [Senecio vernalis], encoded by HSS1. Note: A cDNA clone was isolated from root cultures of Senecio vernalis. The cDNA was recombinantly expressed and the protein was shown to catalyze the biosynthesis of sym-homospermidine. The protein is probably a homo-tetramer by the molecular weight by size exclusion chromatography.
   enzyme: deoxyhypusine synthase [Nicotiana tabacum], encoded by DHS1; evidence: PMID 10542236. Note: A cDNA clone was isolated from young leaves of Nicotiana tabacum. The cDNA was recombinantly expresssed in E.coli and was shown to catalyze the formation of a an [eIF5A-precursor]-deoxyhypusine residue in tobacco elF5A substrate. The enzyme was also shown to accept free putrescine as aminobutyl acceptor, in place of lysine bound in elF5A polypeptide chain yielding homospermidine.
   enzyme: homospermidine synthase [Senecio vulgaris], encoded by HSS; evidence: PMID 10476066. Note: A cDNA clone was isolated from Senecio vulgaris. The cDNA was recombinantly expressed in E.coli and the protein was shown to catalyze the synthesis of sym-homospermidine. The homospermidine synthase gene and deoxyhypusine synthase gene share striking similarities at the sequence as well as substrate specificity. Both enzymes mediate the transfer of aminobutyl moiety.

Genes (3): HSS1, DHS1, HSS
